Dikegulac
KEGG compound C18825
Also called: Diprogulic acid

## Properties
  Formula: C12H18O7
  Exact mass: 274.1053
  Mol weight: 274.27

## Classification
  Pesticides > Pesticides > Plant growth regulators > Growth inhibitors / retardants

## Cross-references
  CAS: 18467-77-1
  PubChem: 124489499
  ChEBI: 81986
